Left side:
- 1-(9Z-octadecenoyl)-sn-glycero-3-phosphocholine [1-O-oleoyl-sn-glycero-3-phosphocholine]: CHEBI:28610; formula C26H52NO7P, charge 0; SMILES CCCCCCCC/C=C\CCCCCCCC(=O)OC[C@@H](O)COP(=O)([O-])OCC[N+](C)(C)C
- H2O [water]: CHEBI:15377; formula H2O, charge 0; SMILES O
Right side:
- 1-(9Z-octadecenoyl)-sn-glycero-3-phosphate [1-oleoyl-sn-glycero-3-phosphate(2−)]: CHEBI:74544; formula C21H39O7P, charge -2; SMILES CCCCCCCC/C=C\CCCCCCCC(=O)OC[C@@H](O)COP(=O)([O-])[O-]
- choline: CHEBI:15354; formula C5H14NO, charge 1; SMILES C[N+](C)(C)CCO
- H(+) [hydron]: CHEBI:15378; formula H, charge 1; SMILES [H+]
Reaction SMILES (left to right): CCCCCCCC/C=C\CCCCCCCC(=O)OC[C@@H](O)COP(=O)([O-])OCC[N+](C)(C)C.[H]O[H]>>CCCCCCCC/C=C\CCCCCCCC(=O)OC[C@@H](O)COP(=O)([O-])[O-].C[N+](C)(C)CCO.[H+]
Status: approved, chemically balanced.

Enzymes curated in Swiss-Prot (10 proteins, 7 organisms):
- Corynebacterium pseudotuberculosis: pld, Phospholipase D (P20626; experimental; PMID:14732720)
- Homo sapiens (Human): ENPP2, Autotaxin (Q13822; physiological direction left-to-right; experimental; PMID:12176993, PMID:14500380); GDPD1, Lysophospholipase D GDPD1 (Q8N9F7; physiological direction left-to-right; by similarity)
- Mus musculus (Mouse): Gdpd1, Lysophospholipase D GDPD1 (Q9CRY7; physiological direction left-to-right; experimental; PMID:25596343); Enpp2, Autotaxin (Q9R1E6; physiological direction left-to-right; by similarity)
- Rattus norvegicus (Rat): Gdpd1, Lysophospholipase D GDPD1 (Q0VGK4; physiological direction left-to-right; by similarity); Enpp2, Autotaxin (Q64610; physiological direction left-to-right; experimental; PMID:12176993, PMID:12354767)
- Arcanobacterium haemolyticum (strain ATCC 9345 / DSM 20595 / CCM 5947 / CCUG 17215 / LMG 16163 / NBRC 15585 / NCTC 8452 / 11018): pld, Phospholipase D (Q59121; by similarity)
- Bos taurus (Bovine): ENPP2, Autotaxin (A1A4K5; physiological direction left-to-right; by similarity)
- Corynebacterium ulcerans: pld, Phospholipase D (Q59332; by similarity)

Literature: PMID:14500380, PMID:25528375, PMID:12176993, PMID:12354767, PMID:12119361

These participants make up RHEA:38915: 1-(9Z-octadecenoyl)-sn-glycero-3-phosphocholine + H2O = 1-(9Z-octadecenoyl)-sn-glycero-3-phosphate + choline + H(+)
Specific form of: a 1-acyl-sn-glycero-3-phosphocholine + H2O = a 1-acyl-sn-glycero-3-phosphate + choline + H(+) (RHEA:38995)
